fatty acid biosynthesis initiation (mitochondria)

Organism: Homo sapiens
Source: HumanCyc (gene list; steps from MetaCyc)

Identifier: PWY66-429
Pathway class: Fatty Acid Biosynthesis Initiation
Linked pathways: an acetoacetyl-[acp] -> octanoyl-[acyl-carrier protein] biosynthesis (mitochondria, yeast)
Expected taxonomic range: Metazoa; Fungi

Summary (from the reference record of this pathway):
General Background

Fatty acids are key building blocks for the phospholipid components of cell membranes. They are also determinants of intracellular communication in the form of lipid second messengers [PMID 11094259] and fatty acyl moieties of proteins that modify their location and function [PMID 10446384].

There are two basic types of fatty acid biosynthesis systems, named type I and type II. Type I systems are found in lower eukaryotes and animals, while type II systems are found in bacteria, plants [PMID 15952903], parasites of the Apicomplexa phylum [PMID 17112527] and mitochondria [PMID 12882974, 12654921]. Thus both systems operate in animals - the type I system in the cytosol, (see palmitate biosynthesis (cytoplasm)), and the type II system in the mitochondria (this pathway).

The main difference between the two systems is that type I systems consist of one (in the case of animals) or two (in the case of fungi) large multifunctional gene products that form a single complex that contains all of the reaction centers required to produce a fatty acid (see fatty acid synthase from Homo sapiens), while in type II systems the different reactions are catalyzed by a series of individual soluble proteins that are each encoded by a discrete gene, and the pathway intermediates are transferred between the enzymes as thioesters of a soluble [acyl-carrier protein].

Fatty acid biosynthesis starts with an initiation sequence that produces an acetoacetyl-[acp], an activated molecule that is used for subsequent elongation reactions, which ultimately produce the final fatty acid products. This pathway describes only the initiation sequence that occurs in the mitochondria.

About This Pathway

The first committed and rate-limiting step in de novo fatty acid biosynthesis is the carboxylation of acetyl-CoA to malonyl-CoA, which is catalyzed in mammals by the two isoforms of EC 6.4.1.2, encoded by the HS05598 and HS01211 genes. These enzymes are dimeric, multifunctional enzymes composed of four distinct domains; a biotin carboxylase (BC) domain, a biotin carboxyl carrier protein (BCCP) domain, the ACC central region, and a carboxyltransferase (CT) domain. The malonyl moiety of malonyl-CoA is then transferred to the mitochondrial acyl-carrier protein by EC 2.3.1.39, encoded by the HS02028 gene [PMID 12882974].

As the two ACC enzymes are considered to be cytosolic, it is not clear how they contribute to fatty acid biosynthesis initiation inside the mitochondria. It has been shown that HS01211 is attached to the mitochondrial membrane facing the cytoplasm, and is thus unlikely to contribute to this pathway. It has been proposed that HS05598 fulfills this role in the mitochondrial FAS system. In addition, it is possible that malonyl-CoA is imported from the cytosol into the mitichondrion matrix.

The initiation of fatty acid biosynthesis requires an acetyl primer. In type I systems the acetyl group is attached to the fatty acid synthase without a need for additional enzymes. Type II systems of bacteria and plants usually require a specialized enzyme (called β-ketoacyl synthase III in prokaryotes and chloroplasts) that accepts acetyl-CoA as the primer. However, such an enzyme has not been identified in mitochondria, and the only mitochondrial β-ketoacyl synthase, which is encoded by the HS07707 gene, can only accept the acetyl primer from acetyl-[acp]. It has not been reported which enzyme is responsible for the acetylation of the acp protein.

Malonyl-[acp] is used as the extender unit throughout the process of mitochondrial fatty acid biosynthesis (see tetradecanoate biosynthesis (mitochondria)), with the malonyl moiety transferred to acyl-[acp] acceptors of varying lentghs. During the initiation process the malonyl group is transferred to the acetyl group primer via a decarboxylative condensation reaction. The product, acetoacetate, marks the end of the fatty acid biosynthesis initiation process. It is subsequently extended by several cycles of the fatty acid synthase, as described in octanoyl-[acyl-carrier protein] biosynthesis (mitochondria, yeast).

Reaction steps:
1. ATP + acetyl-CoA + hydrogen carbonate => ADP + phosphate + malonyl-CoA + H+ (EC 6.4.1.2; ACETYL-COA-CARBOXYLTRANSFER-RXN)
   enzyme: acetyl-CoA carboxylase, encoded by ACC1; located in cytoskeleton, cytosol, mitochondrion, cytoplasm, nucleolus
   enzyme: acetyl-CoA carboxylase, encoded by ACC2; located in membrane, mitochondrion, nucleus, cytoplasm
2. malonyl-CoA + a soluble [acyl-carrier protein] => coenzyme A + a malonyl-[acp] (EC 2.3.1.39; MALONYL-COA-ACP-TRANSACYL-RXN)
   enzyme: malonyl CoA-acyl carrier protein transacylase, encoded by MCAT; located in mitochondrion, membrane
3. acetyl-CoA + a holo-[acyl-carrier protein] => coenzyme A + an acetyl-[acp] (EC 2.3.1.38, 2.3.1.86, 2.3.1.85; ACP-S-ACETYLTRANSFER-RXN)
   enzyme: acetyl CoA:ACP transacylase, encoded by FASN; evidence: experimental, PMID 7567999. Note: The human fatty acid synthase, encoded by the HS09992 gene, is a large multifunctional protein, whose main function is to catalyze the synthesis of palmitate and other long-chain saturated fatty acids from acetyl-CoA and malonyl-CoA, in the presence of NADPH. The enzyme is a homodimer [PMID 116597], with the subunits arranged in a head to tail fashion [PMID 3840436], and each subunit binds one molecule of the prosthetic group 4'-phosphopantetheine. In addition to an acyl-carrier-protein domain, each subunit contains domains that catalyze 7 different catalytic activities, which are: (1) EC 2.3.1.38, [acyl-carrier-protein] S-acetyltransferase (2) EC 2.3.1.9, [acyl-carrier-protein] S-malonyltransferase (3) EC 2.3.1.41, 3-oxoacyl-[acyl-carrier-protein] synthase (4) EC 1.1.1.100, 3-oxoacyl-[acyl-carrier-protein] reductase (5) EC 4.2.1.61, 3-hydroxyacyl-[acyl-carrier-protein] dehydratase (6) EC 1.3.1.10, enoyl-[acyl-carrier-protein] reductase (7) EC 3.1.2.14, acyl-[acyl-carrier-protein] hydrolase Since the substrates do not leave the enzyme during the process, but instead are handed from one functional domain to the next, the full process received its own EC number, EC 2.3.1.85, fatty-acid synthase. The overall reaction is described as: acetyl-CoA + n malonyl-CoA + 2n NADPH + 2n H+ <=> a long-chain fatty acid + (n+1) coenzyme A + n CO2 + 2n NADP+ In some cancer cell lines, this protein has been found to be fused with estrogen receptor-alpha (ER-α), in which the N-terminus of FAS is fused in-frame with the C-terminus of ER-α.
4. a malonyl-[acp] + an acetyl-[acp] => an acetoacetyl-[acp] + a holo-[acyl-carrier protein] + CO2 (EC 2.3.1.41, 2.3.1.86, 2.3.1.85; 3-OXOACYL-ACP-SYNTH-BASE-RXN)
   enzyme: acetoacetyl-[acp] synthase, encoded by FASN; evidence: experimental, PMID 7567999. Note: The human fatty acid synthase, encoded by the HS09992 gene, is a large multifunctional protein, whose main function is to catalyze the synthesis of palmitate and other long-chain saturated fatty acids from acetyl-CoA and malonyl-CoA, in the presence of NADPH. The enzyme is a homodimer [PMID 116597], with the subunits arranged in a head to tail fashion [PMID 3840436], and each subunit binds one molecule of the prosthetic group 4'-phosphopantetheine. In addition to an acyl-carrier-protein domain, each subunit contains domains that catalyze 7 different catalytic activities, which are: (1) EC 2.3.1.38, [acyl-carrier-protein] S-acetyltransferase (2) EC 2.3.1.9, [acyl-carrier-protein] S-malonyltransferase (3) EC 2.3.1.41, 3-oxoacyl-[acyl-carrier-protein] synthase (4) EC 1.1.1.100, 3-oxoacyl-[acyl-carrier-protein] reductase (5) EC 4.2.1.61, 3-hydroxyacyl-[acyl-carrier-protein] dehydratase (6) EC 1.3.1.10, enoyl-[acyl-carrier-protein] reductase (7) EC 3.1.2.14, acyl-[acyl-carrier-protein] hydrolase Since the substrates do not leave the enzyme during the process, but instead are handed from one functional domain to the next, the full process received its own EC number, EC 2.3.1.85, fatty-acid synthase. The overall reaction is described as: acetyl-CoA + n malonyl-CoA + 2n NADPH + 2n H+ <=> a long-chain fatty acid + (n+1) coenzyme A + n CO2 + 2n NADP+ In some cancer cell lines, this protein has been found to be fused with estrogen receptor-alpha (ER-α), in which the N-terminus of FAS is fused in-frame with the C-terminus of ER-α.
   enzyme: 3-oxoacyl-[acyl-carrier-protein] synthase, mitochondrial, encoded by OXSM; located in ribosome; evidence: computational
   follows step 2

Genes (7): ACC1, ACC2, MCAT, FASN, OXSM, ACSF3, NDUFAB1
